MNXR197909: 4-Carboxymethylenebut-2-en-4-olide lactonohydrolase

Reaction: Maleylacetate + 2 H(+) = trans-4-carboxymethylenebut-2-en-4-olide + H2O
Mass and charge balanced.
Compounds:
- Maleylacetate (MNXM1363850; seedM:cpd01498), C6H4O5, charge -2, SMILES O=C([O-])/C=C\C(=O)CC(=O)[O-]
- H(+) (MNXM1; mnx:PROTON), H, charge 1, SMILES [H+]
- trans-4-carboxymethylenebut-2-en-4-olide (MNXM732408; chebi:38107), C6H4O4, charge 0, SMILES O=C(O)/C=C1/C=CC(=O)O1
- H2O (WATER; mnx:WATER), H2O, charge 0, SMILES [H]O[H]
EC numbers: 3.1.1.45 (carboxymethylenebutenolidase)

The same reaction in each source database:
- ModelSEED rxn02747 (4-Carboxymethylenebut-2-en-4-olide lactonohydrolase; 4-carboxymethylenebut-2-en-4-olide lactonohydrolase; R03893; carboxymethylene butenolide hydrolase; carboxymethylenebutenolidase; dienelactone hydrolase; maleylacetate enol-lactonase): H2O + 4-Carboxymethylenebut-2-en-4-olide = H+ + Maleylacetate
- ModelSEED rxn38059 (CARBOXYMETHYLENEBUTENOLIDASE-RXN.d; 4-Carboxymethylenebut-2-en-4-olide lactonohydrolase; 4-carboxymethylenebut-2-en-4-olide lactonohydrolase; carboxymethylene butenolide hydrolase; carboxymethylenebutenolidase; dienelactone hydrolase; maleylacetate enol-lactonase): H2O + 4-Carboxymethylenebut-2-en-4-olide = H+ + Maleylacetate
